Left side:
- exophillate: CHEBI:232029; formula C38H55O12, charge -1; SMILES CCCCCCCCCc1cc(OC(=O)c2c(CCCCCCCCC)cc(O)cc2O[C@@H]2O[C@H](CO)[C@@H](O)[C@H](O)[C@H]2O)cc(O)c1C(=O)[O-]
- UDP-alpha-D-galactose [UDP-α-D-galactose(2−)]: CHEBI:66914; formula C15H22N2O17P2, charge -2; SMILES O=c1ccn([C@@H]2O[C@H](COP(=O)([O-])OP(=O)([O-])O[C@H]3O[C@H](CO)[C@H](O)[C@H](O)[C@H]3O)[C@@H](O)[C@H]2O)c(=O)[nH]1
Right side:
- phaeomoniecin D [phaeomoniecin D(1−)]: CHEBI:232032; formula C44H65O17, charge -1; SMILES CCCCCCCCCc1cc(OC(=O)c2c(CCCCCCCCC)cc(O[C@@H]3O[C@H](CO)[C@H](O)[C@H](O)[C@H]3O)cc2O[C@@H]2O[C@H](CO)[C@@H](O)[C@H](O)[C@H]2O)cc(O)c1C(=O)[O-]
- UDP [UDP(3−)]: CHEBI:58223; formula C9H11N2O12P2, charge -3; SMILES O=c1ccn([C@@H]2O[C@H](COP(=O)([O-])OP(=O)([O-])[O-])[C@@H](O)[C@H]2O)c(=O)[nH]1
- H(+) [hydron]: CHEBI:15378; formula H, charge 1; SMILES [H+]
Reaction SMILES (left to right): CCCCCCCCCC1=CC(OC(=O)C2=C(CCCCCCCCC)C=C(O)C=C2O[C@@H]2O[C@H](CO)[C@@H](O)[C@H](O)[C@H]2O)=CC(O)=C1C(=O)[O-].O=C1C=CN([C@@H]2O[C@H](COP(=O)([O-])OP(=O)([O-])O[C@H]3O[C@H](CO)[C@H](O)[C@H](O)[C@H]3O)[C@@H](O)[C@H]2O)C(=O)N1>>CCCCCCCCCC1=CC(OC(=O)C2=C(CCCCCCCCC)C=C(O[C@@H]3O[C@H](CO)[C@H](O)[C@H](O)[C@H]3O)C=C2O[C@@H]2O[C@H](CO)[C@@H](O)[C@H](O)[C@H]2O)=CC(O)=C1C(=O)[O-].O=C1C=CN([C@@H]2O[C@H](COP(=O)([O-])OP(=O)([O-])[O-])[C@@H](O)[C@H]2O)C(=O)N1.[H+]
Status: approved, chemically balanced.

Enzymes curated in Swiss-Prot (1 proteins, 1 organisms):
- Phaeomoniella chlamydospora (Phaeoacremonium chlamydosporum): UCRPC4_g04263, UDP-glycosyltransferase 2 (A0A0G2EC47; physiological direction left-to-right; experimental; PMID:38545685)

Literature: PMID:38545685

These participants make up RHEA:82203: exophillate + UDP-alpha-D-galactose = phaeomoniecin D + UDP + H(+)
